Equation: (E)-2-methylgeranyl diphosphate + H2O = 2-methylisoborneol + diphosphate
Left side:
- (E)-2-methylgeranyl diphosphate [(E)-2-methylgeranyl diphosphate(3−)]: CHEBI:61984; formula C11H19O7P2, charge -3; SMILES CC(C)=CCC/C(C)=C(\C)COP(=O)([O-])OP(=O)([O-])[O-]
- H2O [water]: CHEBI:15377; formula H2O, charge 0; SMILES O
Right side:
- 2-methylisoborneol: CHEBI:61987; formula C11H20O, charge 0; SMILES CC1(C)[C@@H]2CC[C@@]1(C)[C@](C)(O)C2
- diphosphate [diphosphate(3−)]: CHEBI:33019; formula HO7P2, charge -3; SMILES O=P([O-])([O-])OP(=O)([O-])O
Reaction SMILES (left to right): CC(C)=CCC/C(C)=C(\C)COP(=O)([O-])OP(=O)([O-])[O-].[H]O[H]>>CC1(C)[C@@H]2CC[C@@]1(C)[C@](C)(O)C2.O=P([O-])([O-])OP(=O)([O-])O
Status: approved, chemically balanced.

Enzymes curated in Swiss-Prot (5 proteins, 5 organisms):
- Streptomyces coelicolor (strain ATCC BAA-471 / A3(2) / M145): SCO7700 (Q9F1Y6; experimental; PMID:18563898)
- Streptomyces lasalocidi (Streptomyces lasaliensis): tpc (D3KYU2; experimental; PMID:18492804)
- Saccharopolyspora erythraea (strain ATCC 11635 / DSM 40517 / JCM 4748 / NBRC 13426 / NCIMB 8594 / NRRL 2338): SACE_3722 (A4FG19)
- Streptomyces ambofaciens (strain ATCC 23877 / 3486 / DSM 40053 / JCM 4204 / NBRC 12836 / NRRL B-2516): SAM23877_0409 (A3KI17)
- Streptomyces griseus: (Q9F1V8)

Literature: PMID:21174459, PMID:18563898, PMID:18492804

Enzyme classification: EC 4.2.3.118, 2-methylisoborneol synthase
Cross-references: MetaCyc RXN-12976; KEGG R09973
Rhea entry RHEA:32571.
